# Hydroxyatrazine
KEGG compound C06552
Also called: 4-(Ethylamino)-2-hydroxy-6-(isopropylamino)-1,3,5-triazine

## Properties
Formula: C8H15N5O
Exact mass: 197.1277
Mol weight: 197.24

## Reactions
Atrazine + H2O <=> Hydroxyatrazine + Hydrochloric acid (R05558, EC 3.8.1.8)
Hydroxyatrazine + H2O <=> N-Isopropylammelide + Ethylamine (R05559, EC 3.5.4.43)

## Pathways
Atrazine degradation (map00791)
Metabolic pathways (map01100)
Microbial metabolism in diverse environments (map01120)

## Cross-references
CAS: 2163-68-0
PubChem: 8781
PDB-CCD: OKM[PDBj]
NIKKAJI: J9.489G
